Eukaryotic peptide chain release factor GTP-binding subunit ERF3A (gene GSPT1, UniProt P15170, HMDBP08382, locus 16p13.1); also called Eukaryotic peptide chain release factor subunit 3a, G1 to S phase transition protein 1 homolog, eRF3a

Organism: Homo sapiens
EC: 3.6.5.-
Location: Cytoplasmic
General function: Involved in GTPase activity
Specific function: Involved in translation termination in response to the termination codons UAA, UAG and UGA. Stimulates the activity of ERF1. Involved in regulation of mammalian cell growth
Domains: GTP_EFTU (PF00009), GTP_EFTU_D2 (PF03144), GTP_EFTU_D3 (PF03143)

Associated metabolites
Guanosine triphosphate

Gene Ontology
Function: nucleotide binding; gtpase activity; gtp binding; guanyl ribonucleotide binding; guanyl nucleotide binding; nucleoside-triphosphatase activity; purine nucleotide binding; pyrophosphatase activity; hydrolase activity, acting on acid anhydrides, in phosphorus-containing anhydrides; hydrolase activity, acting on acid anhydrides; hydrolase activity; catalytic activity; binding

References
PMID 10493829, PMID 19417104, PMID 2511002